Curated chemical-gene interactions, Comparative Toxicogenomics Database
Organism: Rattus norvegicus

Interactions in context:
- the compound binds to and results in decreased activity of ADORA3 protein (PMID 18079280)
- [the compound results in decreased activity of ADORA3 protein] inhibits the reaction [Resveratrol results in increased phosphorylation of BAD protein] (PMID 15345477)
- [the compound results in decreased activity of ADORA3 protein] inhibits the reaction [Resveratrol results in increased phosphorylation of BCL2 protein] (PMID 15345477)
- [the compound results in decreased activity of ADORA3 protein] which results in decreased susceptibility to Resveratrol (PMID 15345477)

Compound: MRS 1191 (MeSH C107728)
